MED13L: pathway-derived functional interactions
Reactome functional interaction network. Organism: Homo sapiens.

MED13L acts on and is inhibited (-) by [activation, inhibition] TGFB1, TNF, WNT1, WNT10B.
MED13L inhibits (-) and is acted on by [activation, inhibition, same reaction] CEBPA.
MED13L is acted on by [expression control] ESR1, FOXA1.
MED13L is functionally linked, without direction, to [same complex, same reaction, shared input] CREBBP, HELZ2, NCOA1, NCOA2, RXRA.
MED13L is functionally linked, without direction, to [same complex, same reaction] MED1.
MED13L is functionally linked, without direction, to [same complex, shared input] EP300, FAM120B, NCOA3, PPARG, PPARGC1A, THRAP3.
MED13L is functionally linked, without direction, to [same complex] CCNC, CDK19, CDK8, MED10, MED11, MED12, MED13, MED14, MED15, MED16, MED17, MED18, MED19, MED20, MED21, MED22, MED23, MED24, MED25, MED26, MED27, MED28, MED29, MED30, MED31, MED4, MED6, MED7, MED8, MED9.
MED13L is functionally linked, without direction, to [same reaction] CARM1, CCND3, CDK4, CEBPB, CHD9, EBF1, NCOA6, PPARA, SMARCD3, TBL1X, TBL1XR1, TGS1.
MED13L is functionally linked, without direction, to [shared input] FABP4, HDAC3, NCOR1, NCOR2.